Annexin A2 - S100-A10 complex
Organism: Homo sapiens
Complex Portal accession: CPX-853
Also called: p36-p11 complex; Annexin-2 - S100A10 complex; Annexin II - S100A10 complex; Annexin A2 - S100A10 complex; Annexin II - S100-A10 complex; Annexin-2 - S100-A10 complex
Assembly: Heterotetramer

Calcium-dependent membrane-tethering complex that acts on ruptured membranes and aids general membrane organisation. Annexin A2 binds to negatively charged phospholipids at rupture sites while the S100-A10 dimer binds one molecule of annexin A2 at each end forming a junctions between adjacent bilayers. Rapid influx of Ca2+ at the rupture site activates complex formation by Ca2+ binding to Annexin A2. Membrane tethering is further aided by additional proteins forming larger complexes, such as the AHNAK - Annexin A2 - S100-A10 complex (CPX-850) or the SMARCA3 - Annexin A2 - S100-A10 complex (CPX-856); repair activity may also require dysferlin (O75923). Also plays a role in the organization of membrane-associated actin at sites of cholesterol-rich membrane domains. Found at sites of plasma membrane/secretory granule membrane contact and intergranule contact and therefore possibly involved in exocytotic processes and vesicles aggregation. Can indirectly affect a number of membrane transport events. Linked to Cl− channel regulation. As an extracellular complex, it regulates the stimulation of t-PA-dependent activation of plasminogen.

Properties: Annexin A2 binds S100-A10 via a very short n-terminal domain and requires the removal of Met1 and acetylation of Ser2. Compared to other S100 protein family members, S100-A10 has no Ca2+ binding site and complex formation is required for efficient Ca2+-dependent membrane binding. Annexin A2 binds two Ca2+ ions.

Gene Ontology: calcium-dependent phospholipid binding (GO:0005544); plasma membrane protein complex (GO:0098797); positive regulation of plasma membrane repair (GO:1905686); actin filament binding (GO:0051015); positive regulation of exocytosis (GO:0045921); positive regulation of plasminogen activation (GO:0010756); plasma membrane (GO:0005886)

Components:
- calcium(2+) (CHEBI:29108), 4 copies
- ANXA2 (Annexin A2, UniProt P07355), 2 copies
- S100A10 (Protein S100-A10, UniProt P60903), 2 copies

Disease: Acute promyelocytic leukemia (APL) [EFO:0000224]: an acute myeloid leukemia (AML) in which abnormal promyelocytes predominate. It is characterized by the t(15;17)(q22;q12) translocation. There are two variants: the typical and microgranular variant. This AML is particularly sensitive to treatment with all trans-retinoic acid and has a favorable prognosis. High level of expression of annexin A2 in APL patients are associated with fibrinolytic bleeding.; Cancer [MONDO:0004992]: elevated expression levels of annexin A2 and S100-A10 have been detected in a range of solid organ tumours.; Primary antiphospholipid syndrome (APS) [EFO:0002689]: an autoimmune disease that is characterized by recurrent venous or arterial thrombosis and/or fetal losses associated with characteristic elevated levels of antibodies directed against membrane anionic phospholipids (anticardiolipin). Annexin A2 has been identified as a prominent target of autoantibodies arising specifically in patients with APS with severe thrombosis and/or pregnancy morbidity.; Preeclampsia [EFO:0000668]: a complication of pregnancy, characterized by a complex of symptoms including maternal hypertension and proteinuria with or without pathological edema. Reduced expression levels of annexin A2 have been observed in patients with preeclampsia.
Reactome: R-HSA-5336141
PDB structures: 1a4p, 1bt6
ChEMBL targets: CHEMBL2111435
Evidence: biological system reconstruction evidence by experimental evidence from mixed species used in manual assertion (ECO:0005543)
References: PMID 3126079, PMID 11917092, PMID 22940583, PMID 9223619, PMID 9836589, PMID 9886297, PMID 17638009